invasin A
KEGG ortholog K13284
Symbol: sipA, ipaA

Pathways
* Bacterial invasion of epithelial cells (map05100)
* Shigellosis (map05131)
* Salmonella infection (map05132)

Networks
* Shigella (nt06182)
* Shigella IpaA to ITGA/B-RhoGEF-RhoA signaling pathway (N01074)
* Shigella IpaA to ITGA/B-TALIN/VINCULIN signaling pathway (N01082)

Functional classification
* KEGG Orthology (KO) > Brite Hierarchies > Protein families: signaling and cellular processes > Cytoskeleton proteins
* Cytoskeleton proteins > Prokaryotic cytoskeleton proteins > Actin homologs > Actin-binding proteins

References
* Kaniga K et al. Identification of two targets of the type III protein secretion system encoded by the inv and spa loci of Salmonella typhimurium that have homology to the Shigella IpaD and IpaA proteins. J Bacteriol 177:7078-85 (1995) PMID:8522512
* Lilic M and Stebbins CE. Re-structuring the host cell: up close with Salmonella's molecular machinery. Microbes Infect 6:1205-11 (2004) doi:10.1016/j.micinf.2004.08.001
